DDB1
Organism: Homo sapiens
Identifier: Q16531
Protein name: DNA damage-binding protein 1

Regulation collected from pathway and interaction resources:
1. DDB2 (DNA damage-binding protein 2) inhibits DDB1 [BioGRID, DIP, HINT, HPRD, IntAct, Lit-BM-17, MPPI, SPIKE, Wang; PMID 10777491, 12050362, 12151405, 12812979, 17360488, 19109893, 26410533, 16473935, 19966799, 22039351, 22822215, 11564863, 15882621, 16223728, 16751180, 16949367, 17041588, 22118460, 31142837, 33961781, 35271311, 9418871, 16964240, 17392787, 12732143, 14751237, 16260596, 16678110, 18593899, 19295130, 20368362, 24249678, 26186194, 27203177, 17145710, 18936169]
2. ABL1 (Tyrosine-protein kinase ABL1) acts on DDB1 [HPRD, PhosphoSite, Sparser; PMID 12107171, 28087699]
3. MAP3K1 (Mitogen-activated protein kinase kinase kinase 1) acts on DDB1 [PhosphoPoint, SPIKE; PMID 14743216, 17145710]
4. MAP3K3 (Mitogen-activated protein kinase kinase kinase 3) acts on DDB1 [PhosphoPoint, SPIKE; PMID 14743216, 17145710]
5. XPC (DNA repair protein complementing XP-C cells) activates DDB1 [BioGRID, SPIKE; PMID 17196446, 20368362]
6. CHEK1 (Serine/threonine-protein kinase Chk1) inhibits DDB1 [BioGRID, Wang; PMID 25024738]
7. COPS2+COPS3+COPS4+COPS5+COPS6+COPS7A+COPS7B+GPS1 complex inhibits DDB1 [SPIKE; PMID 12732143]
8. PRKACA (cAMP-dependent protein kinase catalytic subunit alpha) acts on DDB1 [PhosphoSite, iPTMnet; PMID 25982117]
9. SIRT7 (NAD-dependent protein deacetylase sirtuin-7) inhibits DDB1 [SIGNOR; PMID 28886238]
10. XRCC5+XRCC6 complex inhibits DDB1 [SPIKE; PMID 20368362]
11. Signalling regulators without a cited paper, each activates DDB1: PRKCZ [PhosphoNetworks, Wang]
12. TP53 (Cellular tumor antigen p53) activates (majority of sources) or inhibits DDB1 [ARACNe-GTEx, ExTRI, PAZAR, TRRUST, DoRothEA confidence A; PMID 16357511, 19382146]
13. AR (Androgen receptor) regulates transcription of DDB1 [HTRIdb; PMID 20610535]
14. MYCN (N-myc proto-oncogene protein) induces transcription of DDB1 [TRRUST, DoRothEA confidence D; PMID 12527763]
15. NF1 (Neurofibromin) regulates transcription of DDB1 [TRRUST; PMID 12527763]
16. SP1 (Transcription factor Sp1) induces transcription of DDB1 [TRRUST, DoRothEA confidence D; PMID 12527763]
17. Small molecules without a cited paper, each acts on DDB1: 134780, 216326, 5426 [CancerDrugsDB]
18. Phosphorylation at Tyr182 by ABL1 [PhosphoSite]
19. Phosphorylation at Ser645 by PRKACA [PhosphoSite]
20. Phosphorylation at Tyr718 by ABL1 [PhosphoSite]
21. Binding partners, no direction known: AMBRA1 [HINT, SPIKE; PMID 20562859, 35271311, 37993427]; BRAP [HPRD, SPIKE; PMID 10777491, 17145710]; CDT1 [BioGRID, Lit-BM-17; PMID 22451935, 15448697]; COP1 [HINT, SPIKE; PMID 17041588, 35271311, 17145710]; COPS3 [HINT, IntAct, Lit-BM-17, SPIKE; PMID 10777491, 22767593, 33961781, 35271311, 16036220, 16949367, 16964240, 17145710]; CRBN [BioGRID, HINT, IntAct, Lit-BM-17; PMID 25108355, 28425720, 29892083, 36378961, 24292623, 26131937, 26909574, 27338790, 30385546, 32251415, 33197925, 34035522, 35271311, 36863346, 37418539, 38086859, 38484051, 16964240, 20223979, 23983124, 25860244, 26231201, 26990986, 27142104, 27294876]; CUL4A [BioGRID, HINT, HPRD, IntAct, Lit-BM-17, SPIKE; PMID 22342275, 15448697, 16473935, 16964240, 17041588, 17392787, 19966799, 20870715, 21113133, 22118460, 22157821, 26976604, 27203182, 30945288, 32140073, 34526721, 34595758, 35271311, 14739464, 10585395, 15811626, 16260596, 16678110, 16949367, 17079684, 17626091, 18593899, 18606781, 19287380, 19295130, 21145461, 22474075, 22910413, 22952844, 25349427, 25795299, 25982117, 26231201, 26613412, 27203177, 27294876, 17145710]; CUL4B [HINT, HPRD, IntAct, SPIKE; PMID 17041588, 17392787, 19651607, 22118460, 23238014, 26496610, 28446751, 29499938, 30945288, 31973889, 33961781, 35271311, 18593899, 17145710]; DCAF1 [BioGRID, HINT, IntAct; PMID 21957298, 24558487, 25499532, 28202763, 16949367, 20870715, 22157821, 24412650, 27354282, 27571178, 34339457, 34595758, 35271311]; DCAF11 [HINT, HPRD, IntAct, SPIKE; PMID 16949367, 16964240, 19109893, 33961781, 35271311]; DCAF12 [DIP, HINT, Lit-BM-17; PMID 19966799, 16949367, 35271311, 36715408, 16964240]; DCAF15 [BioGRID, HINT; PMID 33168788, 16949367, 31686031, 31693911, 31819272, 33961781, 35271311]; DCAF4 [DIP, HINT, IntAct, Lit-BM-17; PMID 19966799, 30945288, 33961781, 16949367, 16964240]; DCAF5 [DIP, HINT, Lit-BM-17; PMID 19966799, 16949367, 35271311, 38538798, 16964240]; DCAF6 [DIP, HINT, Lit-BM-17; PMID 19966799, 28212551, 35271311, 16949367, 16964240]; DCAF8 [BioGRID, DIP, HINT, HPRD, IntAct, Lit-BM-17; PMID 24500646, 19966799, 16949367, 16964240, 33961781, 35271311, 31391242, 19295130]; DDA1 [HINT, IntAct, SPIKE; PMID 16949367, 20562859, 30564455, 31686031, 31693911, 31819272, 35271311, 36824856, 38538798, 16964240]; DTL [HINT, HPRD, IntAct, SPIKE; PMID 16949367, 17041588, 29424068, 33961781, 35271311, 16964240, 17145710]; EED [HINT, SPIKE; PMID 17041588, 23238014, 17145710]; ERCC8 [BioGRID, HINT, HPRD, Lit-BM-17; PMID 22232169, 16751180, 16949367, 22118460, 29531219, 34526721, 35271311, 12732143, 17392787, 22902626, 26826127]; GPS1 [HINT, Lit-BM-17; PMID 22767593, 27029275, 33961781, 35271311, 16949367]; ILK [HINT, SPIKE; PMID 17353931, 32707033, 17145710]; KAT2A+SAP130+SUPT3H+SUPT7L+TADA1+TADA2A+TADA3+TAF10+TAF12+TAF5L+TAF6L+TAF9+TRRAP+USP22 [SPIKE; PMID 11564863]; LMO4 [HPRD, SPIKE; PMID 15231748]; NRBF2 [SPIKE; PMID 20562859]; RBX1 [HINT, Lit-BM-17; PMID 16473935, 16751180, 20870715, 22118460, 35271311, 15448697, 16678110]; STAT1 [InnateDB, Lit-BM-17; PMID 21988832]; TRPC4AP [DIP, HINT, Lit-BM-17; PMID 19966799, 33961781, 35271311, 16964240, 20551172, 26038816]; VAMP3 [HPRD, SPIKE; PMID 16169070]; WDTC1 [DIP, HINT, HPRD, IntAct, Lit-BM-17; PMID 19966799, 16949367, 33961781, 35271311, 16964240]

Intercellular roles and location: ecm, extracellular, intracellular